A compound

## Properties
- Formula: C18H29OR

## Reactions
- Linoleoyl-[glycerolipid] + 2 Ferrocytochrome b5 + Oxygen + 2 H+ <=> this compound + 2 Ferricytochrome b5 + 2 H2O (R11644, EC 1.14.19.12)

Name of this compound: Pinolenoyl-[glycerolipid]
KEGG compound C21530
Also called: (5Z,9Z,12Z)-Octadeca-5,9,12-trienoyl-[glycerolipid]

## Comment
- Generic compound in reaction hierarchy

## Cross-references
- PubChem: 336445168
